Additional analysis of the PPI network
Proteomic and Functional Genomic Landscape of Receptor Tyrosine Kinase and Ras to Extracellular Signal–Regulated Kinase Signaling. Adam A. Friedman, et al. Sci Signal. ;4(196):rs10-rs10. PMC3439136, F3

Additional analysis of the PPI network. (A) Nodes in the PPI network that were also regulated by pathway output, as mined from in vivo transcriptome analyses. Blue nodes were encoded by genes that were down-regulated by pathway output; yellow nodes were up-regulated. (B) Correlation between expression of the genes encoding the baits and preys. Orange edges denote interacting partners that exhibited an inverse correlation in expression; blue edges denote interacting partners that exhibited positive correlation in expression.

Possible Homo sapiens genes, matched automatically to the figure's text: RPL30, EGFR, PVR, RPL6, RPL17, RPL37A, RP1, RPL23A, RACK1, RPS18, RPL3, RPL27, RPL9, MCM7, RPS20, RPL32, SEA
